Organism: Homo sapiens

Regulation collected from pathway and interaction resources:
FOXP3 (Forkhead box protein P3) regulates transcription of [this gene product] [HTRIdb; PMID 20554955]

Intercellular roles and location: cell surface, extracellular, intracellular, plasma membrane, transmembrane

Target: LANCL1
Identifier: O43813
Protein name: Glutathione S-transferase LANCL1